Reaction: NAD+ + H2O + L-Norvaline <-> NADH + H+ + NH3 + 2-Oxopentanoate (SABIO-RK)

Bacillus badius: phenylalanine dehydrogenase (EC 1.4.1.20), pdh (Q59224). Source: Discrimination of aliphatic substrates by a single amino acid substitution in Bacillus badius and Bacillus sphaericus phenylalanine dehydrogenases (PMID 19270409).
  - L-Norvaline + H2O + NAD+ => NH3 + 2-Oxopentanoate + NADH + H+
  values for mutant G123S N-terminal His6-tagged, 25.0 °C: Km(L-Norvaline) 0.0086 M, kcat(L-Norvaline) 1.47 s^-1, kcat/Km(L-Norvaline) 170 M^-1 s^-1
Lysinibacillus sphaericus: phenylalanine dehydrogenase (EC 1.4.1.20), pdh (P23307). Source: Single amino acid substitution in Bacillus sphaericus phenylalanine dehydrogenase dramatically increases its discrimination between phenylalanine and tyrosine substrates (PMID 12234181).
  - L-Norvaline + H2O + NAD+ => NH3 + NADH + 2-Oxopentanoate; rate law Michaelis-Menten; recombinant; pH 10.4, 25 °C; kcat 1.4 ± 0.038 s^-1, Km(L-Norvaline) 0.0033 ± 0.00022 M, concentration(NAD+) 0.0025 M, kcat/Km(L-Norvaline) 420 M^-1 s^-1
  - L-Norvaline + NAD+ + H2O => NH3 + 2-Oxopentanoate + NADH
  - NAD+ + L-Norvaline + H2O => NADH + 2-Oxopentanoate + NH3
  - L-Norvaline + H2O + NAD+ => NH3 + NADH + 2-Oxopentanoate
  - NAD+ + L-Norvaline + H2O => 2-Oxopentanoate + NH3 + NADH
  - 2-Oxopentanoate + NH3 + NADH => H2O + NAD+ + L-Norvaline; rate law Michaelis-Menten; recombinant; pH 8.6, 25 °C; kcat/Km(2-Oxopentanoate) 630 M^-1 s^-1, kcat 33 ± 1.8 s^-1, Km(2-Oxopentanoate) 0.052 ± 0.0044 M, concentration(NADH) 0.0001 M
  - 2-Oxopentanoate + NADH + NH3 => NAD+ + L-Norvaline + H2O
  - NH3 + NADH + 2-Oxopentanoate => NAD+ + L-Norvaline + H2O
  - NADH + NH3 + 2-Oxopentanoate => L-Norvaline + NAD+ + H2O
  - 2-Oxopentanoate + NADH + NH3 => L-Norvaline + H2O + NAD+
Lysinibacillus sphaericus: phenylalanine dehydrogenase (EC 1.4.1.20), pdh (P23307). Source: Kinetic analysis of phenylalanine dehydrogenase mutants designed for aliphatic amino acid dehydrogenase activity with guidance from homology-based modelling (PMID 14622249).
  - NAD+ + L-Norvaline + H2O => 2-Oxopentanoate + NH3 + NADH; rate law Michaelis-Menten; pH 10.4, 25 °C; concentration(NAD+) 0.0025 M, kcat 1.4 ± 0.038 s^-1, Km(L-Norvaline) 0.0033 ± 0.00022 M, kcat/Km(L-Norvaline) 420 M^-1 s^-1
  - L-Norvaline + NAD+ + H2O => NADH + 2-Oxopentanoate + NH3
  - NAD+ + H2O + L-Norvaline => 2-Oxopentanoate + NH3 + NADH
  - L-Norvaline + H2O + NAD+ => NADH + 2-Oxopentanoate + NH3
  - NH3 + 2-Oxopentanoate + NADH => H2O + L-Norvaline + NAD+; rate law Michaelis-Menten; pH 8.6, 25 °C; concentration(NADH) 0.0001 M, Km(2-Oxopentanoate) 0.052 ± 0.0044 M, concentration(NH3) 0.4 M, kcat 33 ± 1.8 s^-1, kcat/Km(2-Oxopentanoate) 630 M^-1 s^-1
  - NH3 + NADH + 2-Oxopentanoate => L-Norvaline + NAD+ + H2O
  - 2-Oxopentanoate + NH3 + NADH => NAD+ + L-Norvaline + H2O
Lysinibacillus sphaericus: phenylalanine dehydrogenase (EC 1.4.1.20), pdh (P23307). Source: Discrimination of aliphatic substrates by a single amino acid substitution in Bacillus badius and Bacillus sphaericus phenylalanine dehydrogenases (PMID 19270409).
  - NAD+ + H2O + L-Norvaline => NADH + NH3 + H+ + 2-Oxopentanoate
  values for mutant G124S N-terminal His6-tagged, 25.0 °C: Km(L-Norvaline) 0.00026 M, kcat(L-Norvaline) 0.79 s^-1, kcat/Km(L-Norvaline) 3000 M^-1 s^-1
Streptomyces fradiae: valine dehydrogenase (NADP+) (EC 1.4.1.8), vdh (P40176). Source: Valine dehydrogenase from Streptomyces fradiae: purification and properties (PMID 3269392).
  - L-Norvaline + NAD+ + H2O => NADH + NH3 + H+ + 2-Oxopentanoate; tissue mycelium; rate law Michaelis-Menten; pH 10.6, 30 °C; concentration(L-Norvaline) 0.0002 to 0.02 M, concentration(NAD+) 0.0015 M, Km(L-Norvaline) 0.00133 ± 3e-05 M
  - NADH + 2-Oxopentanoate + H+ + NH3 => L-Norvaline + NAD+ + H2O; tissue mycelium; rate law Michaelis-Menten; pH 8.8, 30 °C; concentration(NH3) 0.1 M, concentration(NADH) 0.0001 M, Km(2-Oxopentanoate) 0.00194 ± 5e-05 M, concentration(2-Oxopentanoate) 0.0001 to 0.02 M
Thermoactinomyces intermedius: phenylalanine dehydrogenase (EC 1.4.1.20), pdh (P22823). Source: Site-directed mutagenesis of a hexapeptide segment involved in substrate recognition of phenylalanine dehydrogenase from Thermoactinomyces intermedius (PMID 8407879).
  - NAD+ + L-Norvaline + H2O => 2-Oxopentanoate + NADH + NH3; pH 10.8, 22 °C; concentration(unknown compound) 0.021 mg/ml, concentration(NAD+) 0.0005 M, kcat/Km(L-Norvaline) 1100 M^-1 s^-1, kcat 0.59 s^-1, Km(L-Norvaline) 0.00053 M
  - L-Norvaline + NAD+ + H2O => NH3 + 2-Oxopentanoate + NADH
  - 2-Oxopentanoate + NADH + NH3 => H2O + L-Norvaline + NAD+; pH 9.5, 22 °C; kcat/Km(2-Oxopentanoate) 2300 M^-1 s^-1, concentration(NADH) 0.0001 M, Km(2-Oxopentanoate) 0.035 M, concentration(NH3) 0.2 M, kcat 82 s^-1
  - NH3 + 2-Oxopentanoate + NADH => L-Norvaline + H2O + NAD+